SynGO synapse annotation of Hip1
Organism: Mus musculus
Type: Gene Ontology causal activity model
Rationale: Fig.7: "HIP1 colocalizes and interacts with GluR1" - "Cortical neurons were treated with 100 uM AMPA for 10 min or left untreated and the resulting change in the percentage of cell surface-expressed GluR2-containing AMPA receptors was determined for each genotype. In unstimulated neurons, ~60% of GluR2-containing AMPA receptors are expressed on the cell surface. This percentage is reduced to 37% following AMPA stimulation. In contrast, surface expression of GluR2 in neurons from HIP1-/- mice remained constant suggesting a block in AMPA receptor internalization. " Fig.8: "AMPA receptor internalization is decreased in primary neurons of HIP1-/- mice" - "Under control conditions (saline alone) wild-type neurons showed little constitutive GluR1 internalization, as indicated by the weak red staining. However, wild-type neurons showed a dramatic increase in GluR1 internalization after glutamate treatment, as the intensity of green cell surface staining decreased while the intensity of red staining in cell bodies increased. Again, this effect was markedly inhibited in HIP1-/- neurons where most of the staining remained associated with cell surface-expressed GluR1 receptors after glutamate stimulation, similar to cultures exposed to salt solution alone (control). Quantification of this result showed a highly significant difference in response to glutamate for HIP1-/- neurons (n = 3 independent experiments, P < 0.01 compared with wild type) demonstrating that glutamate-stimulated GluR1 internalization is blocked in neurons from HIP1-/- mice. ". Experimental description: - "Moreover, a profound dose-dependent defect in clathrin-mediated internalization of GluR1-containing AMPA receptors was observed in neurons from HIP1-/- mice."

Annotated activities:
1. activity of Hip1 [cell-based assay, confocal microscopy, direct assay, genetically encoded fluorescent electrophysiology assay, immunodetection assay, knockout, over expression analysis: PMID 12839988]
   part of: regulation of postsynaptic neurotransmitter receptor internalization (occurs in glutamatergic synapse (part of hippocampal formation)) [PMID 12839988]

Gene products: Hip1